Reaction: H2O + Sucrose 6-phosphate <-> Phosphate + Sucrose (SABIO-RK)

Oryza sativa: sucrose-phosphate phosphatase (EC 3.1.3.24).
  - H2O + Sucrose 6-phosphate => Phosphate + Sucrose; rate law Michaelis-Menten; pH 7, 30 °C; concentration(Mg2+) 0.008 M, Km(Sucrose 6-phosphate) 6.5e-05 M, concentration(Sucrose 6-phosphate) 0 to 0.00125 M
  - Sucrose 6-phosphate + H2O => Sucrose + Phosphate; rate law Competitive product inhibition; pH 7, 30 °C; Ki(Sucrose) 0.2 to 0.24 M, concentration(Mg2+) 0.008 M, concentration(Sucrose 6-phosphate) 0.00125 M
  - H2O + Sucrose 6-phosphate => Phosphate + Sucrose; rate law Michaelis-Menten; pH 7, 30 °C; concentration(Sucrose 6-phosphate) 0.00125 M, Km(Mg2+) 8e-06 to 9e-06 M, concentration(Mg2+) 0 to 0.001 M
Saccharum officinarum: sucrose-phosphate phosphatase (EC 3.1.3.24), Q4FCW1. Source: Analysis of sucrose accumulation in the sugar cane culm on the basis of in vitro kinetic data (PMID 11513743).
  - H2O + Sucrose 6-phosphate => Sucrose + Phosphate; tissue stem; rate law Michaelis-Menten; concentration(Sucrose 6-phosphate) 0.001 M, volume 1 l, Km(Sucrose 6-phosphate) 0.0001 M, Vmax 8.333e-06 M s^-1
Spinacia oleracea: sucrose-phosphate phosphatase (EC 3.1.3.24). Source: Physical and Kinetic Evidence for an Association between Sucrose-Phosphate Synthase and Sucrose-Phosphate Phosphatase (PMID 12223802).
  - Sucrose 6-phosphate + H2O => Sucrose + Phosphate; tissue leaf; pH 7.5, 30 °C; Km(Sucrose 6-phosphate) 0.000105 M, concentration(Sucrose 6-phosphate) 0 to 0.0005 M, specific enz. activity 7.433e-06 mol s^-1 g^-1